Possible Homo sapiens genes, matched automatically to the figure's text: ACAT2, DLAT, KAT8, AARS1, SIRT2, SIRT4, SIRT3, SIRT1, HDAC4, HDAC3, HDAC2, HDAC1, DPF2, HDAC11, BRD9, CECR2, TAF1, HAT1, OXCT1, SIRT5, SIRT6, SIRT7

Caption: The source and regulators of short‐chain acyl‐PTMs, including “Writers”, “Erasers” and “Readers”. Short‐chain acyl‐PTMs originate from various metabolic pathways (text in purple font color), including glycolysis, TCA cycle, amino acid catabolism, fatty acid metabolism, ketogenesis pathway, etc. Lactylation primarily originates from the glycolysis; butyrylation mainly derives from the fatty acid metabolism pathway; crotonylation arises from amino acid catabolism and fatty acid metabolism pathways; glutarylation is predominantly sourced from the amino acid catabolism pathway; β‐hydroxybutyrylation stems from amino acid catabolism and ketogenesis pathways; 2‐hydroxyisobutyrylation is primarily derived from amino acid catabolism and fatty acid metabolism pathways; malonylation mainly comes from the fatty acid metabolism pathway; succinylation is primarily generated via the TCA cycle (ref. [38]). In addition, short‐chain acyl‐PTMs are added by “Writers” to specific amino acid sites; “Erasers” removes these acylation modifications; and “Readers” recognizes PTMs on proteins. Abbreviations: AARS1/2, alanyl‐tRNA synthetase 1/2; ACAT2, acetyl‐CoA acetyltransferase 2; Bhb, β‐hydroxybutyryl group; BRD9, bromodomain‐containing protein 9; Brg1, Brahma‐related gene 1; Bu, butyryl group; CBP, CREB‐binding protein; CDYL1, chromodomain Y‐like 1; CECR2, chromosome region candidate 2; CPT1A, carnitine palmitoyltransferase 1A; Cr, crotonyl group; DPF, double PHD zinc finger; DLAT, dihydrolipoamide S‐acetyltransferase; ENL, eleven‐nineteen‐leukemia; GAS41, glioma‐amplified sequence 41; GCN5, general control non‐depressible 5; Glu, glutaryl group; HAT1, histone acetyltransferase 1; HBO1, histone acetyltransferase binding to ORC1; HDAC, histone deacetylase; Hib, 2‐hydroxyisobutyryl group; KAT8, lysine acetyltransferase 8; La, lactyl group; Ma, malonyl group; MOF, males absent on the first; MYST, Moz, Ybf2/Sas3, Sas2, Tip60; OXCT1, 3‐oxoacid CoA‐transferase; p300, E1A binding protein P300; PCAF, p300/CBP‐associated factor; PMAT1, phenolic glucoside malonyl‐transferase 1; SIRT, sirtuin; Suc, succinyl group; TAF1, TATA‐box binding protein associated factor 1; TCA, tricarboxylic acid cycle; TIP60, Tat‐interacting protein of 60 kDa; YEATS, Yaf9, ENL, AF9, Taf14, Sas5
Paper: Short‐chain acyl post‐translational modifications in cancers: Mechanisms, roles, and therapeutic implications. Ting Wu, et al. Cancer Commun (Lond). 2025 Oct;45(10). PMC12531430, F2
Pathway figure: Source and regulators of short‐chain acyl‐PTMs, including “Writers”, “Erasers” and “Readers”
